Candidate Homo sapiens genes, from OCR of the figure and alias matching: HOTAIR, H19, LOC157273, DNMT1, G6PD, CDK6, EZH2, PTEN, CDK4

Caption: (A) HOTAIR promotes cell growth and angiogenesis by inducing VEGFA expression directly or indirectly; (B) MALAT1 promotes cancer stem cell activity and induces radioresistance to up-regulate slug by reducing miR-1 activity; (C) ANRIL enhances the proliferative and transforming capacity, reprograms cell glucose metabolism and induces SP cells possibly through activation of the mTOR signal pathway; d. low LET expression is induced by EZH2-mediated H3K27 histone methylation in the LET promoter region; (D) down-regulated LINC0086 promotes proliferation and inhibits apoptosis by decreasing the expression of miR-214; (E) down-regulated lncRNA LOC401317 promotes NPC cell cycle progression by down-regulating p21 and up-regulating cyclin D1 and E1, as well as inhibits apoptosis by inhibiting PARP and caspase 3; (F) ROR promotes metastasis and invasion by inducing EMT; (G) H19 induces EMT and promotes migration and invasion via modulating the miR-630/EZH2 axis; (H) AFAP1-AS1 promotes metastasis by increasing expression of AFAP1 and some cytoskeleton-regulated proteins.
Paper: Current research on head and neck cancer-associated long noncoding RNAs. Wei Song, et al. Oncotarget. 2018 Jan 2;9(1):1403-1425. PMC5787447, F2
Pathway figure: Current research on head and neck cancer-associated long noncoding RNAs
